Rbm7 (RNA binding motif protein 7)
Mus musculus, PhosphoSitePlus regulatory sites

Protein type: RNA-binding
UniProt: Q9CQT2

Modified sites with a known effect (1):
- S136 phosphorylation: QMVQRSFsSPEDYQR | function: molecular association, regulation | other binding: RNA (disrupted) | PMID 25525152
